MNXR160032: O-antigen group O:55 polymerase yielding a short O antigen length (15 repeat units)

Reaction: Periplasmic O antigen group O:55 polysaccharide with a short chain length (15 repeat units) (MNXM1092372) + 4 undecaprenyl diphosphate (MNXM1364680) = 5 Periplasmic O antigen group O:30 repeat unit on undecaprenyl diphosphate carrier (MNXM1094386)
Not balanced or not checked.
Compounds:
- Periplasmic O antigen group O:55 polysaccharide with a short chain length (15 repeat units) (MNXM1092372; biggM:OA55_ST)
- undecaprenyl diphosphate (MNXM1364680; chebi:53042), C55H92O7P2, charge 0, SMILES CC(C)=CCCC(C)=CCCC(C)=CCCC(C)=CCCC(C)=CCCC(C)=CCCC(C)=CCCC(C)=CCCC(C)=CCCC(C)=CCCC(C)=CCOP(=O)(O)OP(=O)(O)O
- Periplasmic O antigen group O:30 repeat unit on undecaprenyl diphosphate carrier (MNXM1094386; biggM:udcdpglcnac_b1_3_glc_a1_4_fuc_a1_3_acper)

The same reaction in each source database:
- BiGG OA55PST (O-antigen group O:55 polymerase yielding a short O antigen length (15 repeat units)): 4 Undecaprenyl diphosphate + Periplasmic O antigen group O:55 polysaccharide with a short chain length (15 repeat units) = 5 Periplasmic O antigen group O:30  repeat unit on undecaprenyl diphosphate carrier
